SEED subsystem: Fructose utilization

Variant codes:

1. Fructose utilization via PTS transport system (roles 1-4)
2. Fructose utilization via ABC transport system (FrvABC)
3. Combination of 1 and 2

-1. No Fructose utilization

ABC fructose transporter:

J Bacteriol. 2001 Aug;183(16):4709-17.
Fructose uptake in Sinorhizobium meliloti is mediated by a high-affinity ATP-binding cassette transport system. Lambert A, Osteras M, Mandon K, Poggi MC, Le Rudulier D.

By transposon mutagenesis, we have isolated a mutant of Sinorhizobium meliloti which is totally unable to grow on fructose as sole carbon source as a consequence of its inability to transport this sugar. The cloning and sequencing analysis of the chromosomal DNA region flanking the TnphoA insertion revealed the presence of six open reading frames (ORFs) organized in two loci, frcRS and frcBCAK, transcribed divergently. The frcBCA genes encode the characteristic components of an ATP-binding cassette transporter (FrcB, a periplasmic substrate binding protein, FrcC, an integral membrane permease, and FrcA, an ATP-binding cytoplasmic protein), which is the unique high-affinity (K(m) of 6 microM) fructose uptake system in S. meliloti. The FrcK protein shows homology with some kinases, while FrcR is probably a transcriptional regulator of the repressor-ORF-kinase family. The expression of S. meliloti frcBCAK in Escherichia coli, which transports fructose only via the phosphotransferase system, resulted in the detection of a periplasmic fructose binding activity, demonstrating that FrcB is the binding protein of the Frc transporter. The analysis of substrate specificities revealed that the Frc system is also a high-affinity transporter for ribose and mannose, which are both fructose competitors for the binding to the periplasmic FrcB protein. However, the Frc mutant was still able to grow on these sugars as sole carbon source, demonstrating the presence of at least one other uptake system for mannose and ribose in S. meliloti. The expression of the frcBC genes as determined by measurements of alkaline phosphatase activity was shown to be induced by mannitol and fructose, but not by mannose, ribose, glucose, or succinate, suggesting that the Frc system is primarily targeted towards fructose. Neither Nod nor Fix phenotypes were impared in the TnphoA mutant, demonstrating that fructose uptake is not essential for nodulation and nitrogen fixation, although FrcB protein is expressed in bacteroids isolated from alfalfa nodulated by S. meliloti wild-type strains.